Benztropine
Oryctolagus cuniculus, Comparative Toxicogenomics Database, MeSH D001590

Effects on cell and tissue processes:
- (2-isopropyl-5-methylcyclohexyl) diphenylphosphine oxide inhibits the reaction [Benztropine results in increased negative regulation of voltage-gated potassium channel activity], in Heart Ventricles, Coronary Vessels, Myocytes, Smooth Muscle (PMID 35944222)
- Benztropine results in increased negative regulation of voltage-gated potassium channel activity, in Heart Ventricles, Coronary Vessels, Myocytes, Smooth Muscle (PMID 35944222)
